Text mining of the figure suggests these Homo sapiens genes: BAP1, OTUB1, SLC7A11, GSR, GPX4, TF

Caption: Metabolites, metabolic pathways and related metabolic genes that play the roles in ferroptosis. Lipid oxidation is an important process in ferroptosis and requires the participation of iron. Upregulation of ROS levels by CARS promote ferroptosis, while downregulation of iron ion levels by SREBP2 and TF inhibit ferroptosis. Besides, PI3K/AKT/mTORC signaling pathway activates lipid synthesis-related SREBP1 and SCD1, then affect lipid synthesis to inhibit ferroptosis. While inhibition of SCD1 can influence CoQ10 which locate on the mitochondrial electron transport chain and promote ferroptosis. BAP1 promotes ferroptosis by inhibiting the cystine transport-related SLC7A11, while OTWB1 exerts the opposite effect. Energy stress regulates ACC1 via AMPK, reducing ACC1 activity and inhibiting ferroptosis. The red boxes represent negative regulators and the green boxes represent positive regulators
Paper: Crosstalk between metabolism and cell death in tumorigenesis. Shichao Yang, et al. Mol Cancer. 2024;23(NA). PMC10993426, F3
Pathway figure: Metabolites, metabolic pathways and related metabolic genes that play the roles in ferroptosis
